Reaction: Ecdysone <=> 26-Hydroxyecdysone
KEGG reaction R08142

## Equation
Ecdysone <=> 26-Hydroxyecdysone

## Compounds
* Ecdysone (C00477, C27H44O6)
* 26-Hydroxyecdysone (C16499, C27H44O7)

## Substrate-product pairs
* Ecdysone / 26-Hydroxyecdysone (RC01693)

## Pathways
* Insect hormone biosynthesis (map00981)

## Enzymes
* (EC 1.-.-.-)

## Comment
* 26-hydroxylase
